Kinase: Prkcb (protein kinase C, beta)
Organism: Rattus norvegicus
Source: PhosphoSitePlus kinase-substrate dataset
Notation: residue and position, then seven residues on each side, with modifiable residues in lower case

Substrates (23):
- Nox1 (NADPH oxidase 1): T429 RAHNKLKtQKIYFYW in NAD_binding_6 (in vivo and in vitro)
- Slc2a1 (solute carrier family 2 member 1): S226 NEENRAKsVLKKLRG in Sugar_tr (in vivo); S226 NEENRAKsVLKKLRG in Sugar_tr (in vitro, human kinase)
- Gja1 (gap junction protein, alpha 1): S368 QRPssRAssRAssRP (in vitro, cow kinase)
- Hnf4a (hepatocyte nuclear factor 4, alpha): S87 CKGFFRRsVRKNHMY in zf-C4 (in vitro, human kinase)
- Plcb3 (phospholipase C beta 3): S1105 LDRKRNNsISEAKTR in PLC-beta_C (in vivo)
- Pebp1 (phosphatidylethanolamine binding protein 1): S153 RGkFkVEsFRKKYHL in PBP (in vitro)
- Rbck1 (RANBP2-type and C3HC4-type zinc finger containing 1): T161 DLGFKDLtLQPRGPL (in vitro, human kinase); S270 HVQLEQRsLVLNtEP (in vitro, human kinase); S285 AECPVCYsVLAPGEA in zf-RING_UBOX (in vitro, human kinase); T275 QRsLVLNtEPAECPV (in vitro, human kinase); S137 LLSARNTsLNPQELQ (in vitro, human kinase); T207 CTFINKPtRPGCEMC (in vitro, human kinase)
- Myh9 (myosin, heavy chain 9): S1917 AMNREVSsLKNKLRR in Myosin_tail_1 (in vivo and in vitro, human kinase)
- Mfn1 (mitofusin 1): S86 AFFGRTSsGKSSVIN in Dynamin_N (in vivo and in vitro, human kinase)
- Atp1a1 (ATPase Na+/K+ transporting subunit alpha 1): S16 KyEPAAVsEHGDkks (in vivo, human kinase); S23 sEHGDkkskkAKKER (in vivo, human kinase)
- Th (tyrosine hydroxylase): S31 KQAEAVtsPRFIGRR in TOH_N (in vivo)
- Tnni3 (troponin I3, cardiac type): S23 PAPVRRRssANYRAY in Troponin-I_N (in vitro, human kinase); S24 APVRRRssANYRAYA in Troponin-I_N (in vitro, human kinase)
- Gsk3a (glycogen synthase kinase 3 alpha): S21 SGRARtssFAEPGGG (in vivo, mouse kinase)
- Hmga1 (high mobility group AT-hook 1): S44 PGTALVGsQKEPSEV (in vitro, human kinase); S64 PRGRPKGsKNKGTAK (in vitro, human kinase)
- Grm5 (glutamate metabotropic receptor 5): S839 VRSAFTTstVVRMHV (in vitro, human kinase)
- Snap25 (synaptosome associated protein 25): S187 RIMEkADsNkTRIDE (in vitro, human kinase)
- Ckm (creatine kinase, M-type): S128 LDPNyVLssRVRTGR (in vitro, human kinase)
- Kcnc1 (potassium voltage-gated channel subfamily C member 1): S503 LEINRADsKLNGEVA (in vivo)
- Gabrb1 (gamma-aminobutyric acid type A receptor subunit beta1): S434 GRIRRRAsQLKVKIP in Neur_chan_memb (in vitro)
- Cacna1b (calcium voltage-gated channel subunit alpha1 B): S1757 FEMLKHMsPPLGLGK in GPHH (in vivo, human kinase); S2108 RKQERGRsQERRQPS (in vivo, human kinase); S2132 YsCDRFGsREPPQPK (in vivo, human kinase); S425 KRAAtKKsRNDLIHA (in vivo, human kinase); T422 AVLKRAAtKKsRNDL (in vivo, human kinase)
- Cacna1d (calcium voltage-gated channel subunit alpha1 D): S81 PPPVGSLsQRKRQQY (in vitro, human kinase)
- Prkcb (protein kinase C, beta): T642 tRQPVELtPTDKLFI in Pkinase_C (in vitro); T314 RAkIGQGtkAPEEkT (in vitro); S661 QNEFAGFsYTNPEFV in Pkinase_C (in vitro); T324 PEEkTANtISkFDNN (in vitro); T17 PsEGEEstVRFARKG (in vitro); T635 sNFDKEFtRQPVELt in Pkinase_C (in vitro); S16 PPsEGEEstVRFARK (in vitro)
- Gabrb3 (gamma-aminobutyric acid type A receptor subunit beta 3): S433 THLRRRssQLKIKIP in Neur_chan_memb (in vitro); S432 KTHLRRRssQLKIKI in Neur_chan_memb (in vitro)
